An enzyme

Reaction:
a 3-oxo-5beta-steroid + NADP+ = a 3-oxo-Delta4-steroid + NADPH + H+

Reactions in KEGG:
5beta-Androstane-3,17-dione + NADP+ <=> H+ + NADPH + Androstenedione (R01835)
Progesterone + NADPH + H+ <=> 5beta-Pregnane-3,20-dione + NADP+ (R02219)
5beta-Dihydrotestosterone + NADP+ <=> Testosterone + NADPH + H+ (R02498)
5beta-Cholestan-3-one + NADP+ <=> Cholest-4-en-3-one + NADPH + H+ (R02609)
Dihydrocortisol + NADP+ <=> Cortisol + NADPH + H+ (R02841)
17alpha,21-Dihydroxy-5beta-pregnane-3,11,20-trione + NADP+ <=> Cortisone + NADPH + H+ (R02893)
11beta,21-Dihydroxy-3,20-oxo-5beta-pregnan-18-al + NADP+ <=> Aldosterone + NADPH + H+ (R03713)
11beta,21-Dihydroxy-5beta-pregnane-3,20-dione + NADP+ <=> Corticosterone + NADPH + H+ (R03850)
7alpha-Hydroxy-5beta-cholestan-3-one + NADP+ <=> 7alpha-Hydroxycholest-4-en-3-one + NADPH + H+ (R04817)
7alpha,12alpha-Dihydroxy-5beta-cholestan-3-one + NADP+ <=> 4-Cholesten-7alpha,12alpha-diol-3-one + NADPH + H+ (R04823)
3-Oxo-5beta-steroid + NADP+ <=> 3-Oxo-Delta4-steroid + NADPH + H+ (R13168)

Substrates:
3-oxo-5beta-steroid; NADP+

Products:
3-oxo-Delta4-steroid; NADPH; H+

Pathways:
Primary bile acid biosynthesis (map00120)
Steroid hormone biosynthesis (map00140)
Metabolic pathways (map01100)

Name of this enzyme: Delta4-3-oxosteroid 5beta-reductase
EC 1.3.1.3
Class: Oxidoreductases > Acting on the CH-CH group of donors > With NAD+ or NADP+ as acceptor
Systematic name: 3-oxo-5beta-steroid:NADP+ 4,5-oxidoreductase
Also called: 3-oxo-Delta4-steroid 5beta-reductase; 5beta-reductase; androstenedione 5beta-reductase; cholestenone 5beta-reductase; cortisone 5beta-reductase; cortisone beta-reductase; cortisone Delta4-5beta-reductase; steroid 5beta-reductase; testosterone 5beta-reductase; Delta4-3-ketosteroid 5beta-reductase; Delta4-5beta-reductase; Delta4-hydrogenase; 4,5beta-dihydrocortisone:NADP+ Delta4-oxidoreductase; 3-oxo-5beta-steroid:NADP+ Delta4-oxidoreductase; 5beta-cholestan-3-one:NADP+ 4,5-oxidoreductase

Comment:
The enzyme from human efficiently catalyses the reduction of progesterone, androstenedione, 17alpha-hydroxyprogesterone and testosterone to 5beta-reduced metabolites; it can also act on aldosterone, corticosterone and cortisol, but to a lesser extent [8]. The bile acid intermediates 7alpha,12alpha-dihydroxy-4-cholesten-3-one and 7alpha-hydroxy-4-cholesten-3-one can also act as substrates [9].

Orthologs:
3-oxo-5-beta-steroid 4-dehydrogenase (AKR1D1, K00251): human AKR1D1
Delta4-3-oxosteroid 5beta-reductase (VEP1, K22419): Arabidopsis VEP1

History:
EC 1.3.1.3 created 1961 (EC 1.3.1.23 created 1972, incorporated 2005), modified 2005

References:
DORFMAN RI and FORCHIELLI E. Separation of delta 4-5 alpha-hydrogenases from rat liver homogenates. J Biol Chem 223:443-8 (1956) PMID:13376613
BROWN-GRANT K et al. The delta4-hydrogenases of guinea pig adrenal gland. J Biol Chem 235:1317-20 (1960) PMID:13805063
Levy HR and Talalay P. Enzymatic introduction of double bonds into steroid ring A. J Am Chem Soc 79:2658-2659 (1957)
TOMKINS GM. The enzymatic reduction of delta 4-3-ketosteroids. J Biol Chem 225:13-24 (1957) PMID:13416214
Sugimoto Y et al. Purification of 5 beta-reductase from hepatic cytosol fraction of chicken. J Steroid Biochem Mol Biol 37:717-24 (1990) PMID:2278855
Furuebisu M et al. Identification of cortisone 5 beta-reductase as delta 4-3-ketosteroid 5 beta-reductase. Biochim Biophys Acta 912:110-4 (1987) PMID:3828348
Okuda A and Okuda K. Purification and characterization of delta 4-3-ketosteroid 5 beta-reductase. J Biol Chem 259:7519-24 (1984) PMID:6736016
Charbonneau A and The VL. Genomic organization of a human 5beta-reductase and its pseudogene and substrate selectivity of the expressed enzyme. Biochim Biophys Acta 1517:228-35 (2001) PMID:11342103
Kondo KH et al. Cloning and expression of cDNA of human delta 4-3-oxosteroid 5 beta-reductase and substrate specificity of the expressed enzyme. Eur J Biochem 219:357-63 (1994) PMID:7508385
